Relations of Homo sapiens SLC25A34-AS1 in Comparative Toxicogenomics Database, through Pathway Commons
Gene-to-gene relations here were derived automatically, often by joining two papers through a shared chemical. They need not mean that one gene acts on the other.

SLC25A34-AS1 controls expression of SLC25A34 [PMID 33656867].
SLC25A34-AS1 is affected by ozone [PMID 33656867].